Candidate Homo sapiens genes, from OCR of the figure and alias matching: ADCY8, ADCY6, ADCY5, ADCY3, VIPR1, ADCY10, VIPR2, ADCY2, VIP, ADCY4, ADCY1, ADCY7, ADCY9, DUSP2

Caption: The amino acid sequences of vasoactive intestinal peptide (VIP) and pituitary adenylate cyclase-activating peptide (PACAP) are given, demonstrating the high degree of homology shared by the peptides. Both VIP and PACAP bind VPAC1, VPAC2, and PAC1 receptors, initiating a signaling pathway which is transduced by the s subunit of the G protein complex (Gs), and Gs then stimulates adenylate cyclase (AC). Some of the putative functions of each receptor are also summarized.
Paper: Therapeutic potential of vasoactive intestinal peptide and its receptors in neurological disorders. Caitlin M. White, et al. CNS Neurol Disord Drug Targets. ;9(5):661-666. PMC2967653, F1
Pathway figure: Therapeutic potential of vasoactive intestinal peptide and its receptors in neurological disorders
